Ortholog: probable enterotoxin D
KEGG ortholog K11062
Symbol: entD

Functional classification:
KEGG Orthology (KO) > Brite Hierarchies > Protein families: signaling and cellular processes > Bacterial toxins
Bacterial toxins > Not specified > Enterotoxin

References:
Abe K et al. Effects of depletion of RNA-binding protein Tex on the expression of toxin genes in Clostridium perfringens. Biosci Biotechnol Biochem 74:1564-71 (2010) doi:10.1271/bbb.100135
